A biochemical reaction

Equation:
Cyclohexanone + Acceptor <=> Cyclohex-2-enone + Reduced acceptor

Compounds:
- Acceptor (C00028)
- Reduced acceptor (C00030)
- Cyclohexanone (C00414, C6H10O)
- Cyclohex-2-enone (C02395, C6H8O)

Substrate-product pairs:
- Cyclohexanone / Cyclohex-2-enone (RC00666)

The reaction described above: cyclohexanone:(acceptor) 2-oxidoreductase
KEGG reaction R02234

Enzymes:
- cyclohexanone dehydrogenase (EC 1.3.99.14)
